Reaction: H2O + Glycyl-L-alanyl-L-alanine <-> Glycine + L-Alanyl-L-alanine (SABIO-RK)

Lactococcus lactis subsp. lactis: tripeptide aminopeptidase (EC 3.4.11.4).
  Glycyl-L-alanyl-L-alanine + H2O => L-Alanyl-L-alanine + Glycine; rate law Michaelis-Menten; pH 7.5, 37 °C; kcat 431 ± 23 s^-1, Km(Glycyl-L-alanyl-L-alanine) 0.000303 ± 3.3e-05 M, concentration(unknown compound) 0.002067 katal g^-1, concentration(Glycyl-L-alanyl-L-alanine) 0.00018 to 0.002 M, kcat/Km(Glycyl-L-alanyl-L-alanine) 1.42e+06 M^-1 s^-1
  Glycyl-L-alanyl-L-alanine + H2O => L-Alanyl-L-alanine + Glycine; rate law Michaelis-Menten; pH 7.5, 37 °C; concentration(unknown compound) 0.002067 katal g^-1, concentration(Glycyl-L-alanyl-L-alanine) 0.00018 to 0.002 M, concentration(Zn2+) 0.001 M, Km(Glycyl-L-alanyl-L-alanine) 0.00036 ± 1.9e-05 M, kcat/Km(Glycyl-L-alanyl-L-alanine) 1.3e+06 M^-1 s^-1, kcat 467 ± 9 s^-1
  H2O + Glycyl-L-alanyl-L-alanine => L-Alanyl-L-alanine + Glycine; rate law Michaelis-Menten; pH 7.5, 37 °C; concentration(Glycyl-L-alanyl-L-alanine) 0.00018 to 0.002 M, Km(Glycyl-L-alanyl-L-alanine) 0.000267 ± 6.1e-05 M, concentration(Co2+) 0.001 M, kcat/Km(Glycyl-L-alanyl-L-alanine) 1.06e+06 M^-1 s^-1, concentration(unknown compound) 0.002067 katal g^-1, kcat 283 ± 23 s^-1
  Glycyl-L-alanyl-L-alanine + H2O => L-Alanyl-L-alanine + Glycine; rate law Michaelis-Menten; pH 7.5, 37 °C; Km(Glycyl-L-alanyl-L-alanine) 0.00052 ± 6.8e-05 M, concentration(unknown compound) 0.002067 katal g^-1, kcat/Km(Glycyl-L-alanyl-L-alanine) 8.1e+05 M^-1 s^-1, concentration(Glycyl-L-alanyl-L-alanine) 0.00018 to 0.002 M, concentration(Mn2+) 0.001 M, kcat 421 ± 23 s^-1